Prostaglandin G/H synthase 2 (PTGS2, UniProt P35354)

Organism: Homo sapiens
Cofactors: 2 Heme
EC: 1.14.99.1

Function:
Mediates the formation of prostaglandins from arachidonate. May have a role as a major mediator of inflammation and/or a role for prostanoid signaling in activity-dependent plasticity.

Reactions catalysed:
Etoposide => Etoposide ortho-quinone